# SLC16A1
Organism: Homo sapiens
Protein name: Monocarboxylate transporter 1

Ligands in cell-cell communication lists:
1. BSG (Basigin): listed by LIANA consensus, connectomeDB2020; plasma membrane ligand; PMID 21792931
2. 3-Hydroxybutyric acid: listed by MEBOCOST; metabolite transporter; PMID 25390740, 35729663, 23506875
3. Acetoacetic acid: listed by MEBOCOST; metabolite transporter; PMID 25390740, 35729663, 23506875
4. D-Lactic acid: listed by MEBOCOST; metabolite transporter; PMID 32144120, 22428047
5. L-Lactic acid: listed by MEBOCOST; metabolite transporter; PMID 32144120, 22428047
6. Pyruvic acid: listed by MEBOCOST; metabolite transporter; PMID 31882442